Citrate cycle (TCA cycle) in an organism that the file does not name
Subsystem of OptFlux repository model iCyj826, a genome-scale metabolic model of an organism that the file does not name. It holds 4 reactions and 5 genes.
The model file names no subsystems; reactions are grouped by the subsystem or pathway that their identifiers have in BiGG, VMH, KEGG or MetaCyc, so a group may be only a fragment of its pathway.

reaction | equation | compartment | EC | gene rule | PMID
(S)-malate:NAD+ oxidoreductase | NAD + L-Malate <-> Oxaloacetate + NADH + H+ | cytosol | 1.1.1.37 | Cyan7822_3004 | -
Citrate synthase | Oxaloacetate + H2O + Acetyl-CoA -> H+ + CoA + Citrate | cytosol | 2.3.3.1 | Cyan7822_2117 | -
Succinate:CoA ligase (ADP-forming) | ATP + CoA + Succinate <-> ADP + Phosphate + Succinyl-CoA | cytosol | 6.2.1.5 | Cyan7822_3782 and Cyan7822_3783 | -
(S)-Malate hydro-lyase | L-Malate <-> H2O + Fumarate | cytosol | 4.2.1.2 | Cyan7822_2824 | -